One subsystem of iCstr1115FB23 (BioModels MODEL2304270002), a genome-scale metabolic model of Corynebacterium striatum: 15 reactions and 16 genes.

1. N-acetylglucosamine-6-phosphate deacetylase, EC 3.5.1.25
   N-Acetyl-D-glucosamine 6-phosphate + H2O -> Acetate + D-Glucosamine 6-phosphate  (default)
   Genes: I6I72_RS05675 [I6I72_05675]
   Rhea 22936, 22937; KEGG R02059; MetaNetX MNXR95528

2. Glucosamine-6-phosphate deaminase, EC 3.5.99.6
   D-Glucosamine 6-phosphate + H2O -> D-Fructose 6-phosphate + Ammonium  (default)
   Genes: nagB [I6I72_05670]
   KEGG R00765; MetaNetX MNXR99905

3. Mannose-6-phosphate isomerase, EC 5.3.1.8
   D-Mannose 6-phosphate <-> D-Fructose 6-phosphate  (default)
   Genes: manA [I6I72_03450]
   KEGG R01819; MetaNetX MNXR101382

4. Phosphoglucosamine mutase, EC 5.4.2.10
   D-Glucosamine 1-phosphate <-> D-Glucosamine 6-phosphate  (default)
   Genes: glmM [I6I72_04590]
   Rhea 23424, 23425; KEGG R02060; MetaNetX MNXR102526

5. Galactokinase, EC 2.7.1.6
   ATP + D-Galactose <-> ADP + Alpha-D-Galactose 1-phosphate + H+  (default)
   Genes: galK [I6I72_03865]
   Rhea 13553, 13554; KEGG R01092; MetaNetX MNXR99985

6. Galactose 1 phosphate uridylyltransferase, EC 2.7.7.10, 2.7.7.64
   Alpha-D-Galactose 1-phosphate + H+ + UTP <-> Diphosphate + UDPgalactose  (default)
   Genes: I6I72_RS12275 [I6I72_12275] or galT [I6I72_03870]
   Rhea 14209, 14210; KEGG R00502; MetaNetX MNXR100014

7. UDPglucose 4-epimerase, EC 5.1.3.2
   UDPglucose <-> UDPgalactose  (default)
   Genes: galE [I6I72_12640]
   Rhea 22168, 22169; KEGG R00291; MetaNetX MNXR143428

8. UDPglucose--hexose-1-phosphate uridylyltransferase, EC 2.7.7.12
   Alpha-D-Galactose 1-phosphate + UDPglucose <-> D-Glucose 1-phosphate + UDPgalactose  (default)
   Genes: galT [I6I72_03870]
   Rhea 13989, 13990; KEGG R00955; MetaNetX MNXR143436

9. UTP-glucose-1-phosphate uridylyltransferase (irreversible), EC 2.7.7.64, 2.7.7.9
   D-Glucose 1-phosphate + H+ + UTP -> Diphosphate + UDPglucose  (default)
   Genes: I6I72_RS02635 [I6I72_02635]
   Rhea 19889, 19890; KEGG R00289; MetaNetX MNXR143121

10. Glucose-1-phosphate adenylyltransferase, EC 2.7.7.27
   ATP + D-Glucose 1-phosphate + H+ -> ADPglucose + Diphosphate  (default)
   Genes: glgC [I6I72_01820]
   Rhea 12120, 12121; KEGG R00948; MetaNetX MNXR100243

11. Mannose 1 phosphate guanylyltransferase, EC 2.7.7.13
   GTP + H+ + D-Mannose 1-phosphate -> GDP-D-mannose + Diphosphate  (default)
   Genes: manB [I6I72_03510]
   Rhea 15229, 15230; KEGG R00885; MetaNetX MNXR101375

12. Mannose-1-phosphate guanylyltransferase (GDP), EC 2.7.7.22
   GDP + H+ + D-Mannose 1-phosphate -> GDP-D-mannose + Phosphate  (default)
   Genes: manB [I6I72_03510]
   Rhea 12905, 12906; KEGG R00883; MetaNetX MNXR101376

13. Phosphomannomutase, EC 5.4.2.8
   D-Mannose 1-phosphate <-> D-Mannose 6-phosphate  (default)
   Genes: I6I72_RS11150 [I6I72_11150] or I6I72_RS03490 [I6I72_03490]
   Rhea 11140, 11141; KEGG R01818; MetaNetX MNXR101729

14. UDP-N-acetylglucosamine 1-carboxyvinyltransferase, EC 2.5.1.7
   Phosphoenolpyruvate + UDP-N-acetyl-D-glucosamine -> Phosphate + UDP-N-acetyl-3-O-(1-carboxyvinyl)-D-glucosamine  (default)
   Genes: murA [I6I72_09730]
   Rhea 18681, 18682; KEGG R00660; MetaNetX MNXR105032

15. UDP-N-acetylenolpyruvoylglucosamine reductase, EC 1.3.1.98
   H+ + Nicotinamide adenine dinucleotide phosphate - reduced + UDP-N-acetyl-3-O-(1-carboxyvinyl)-D-glucosamine -> Nicotinamide adenine dinucleotide phosphate + UDP-N-acetylmuramate  (default)
   Genes: I6I72_RS01730 [I6I72_01730] or I6I72_RS05540 [I6I72_05540]
   Rhea 12248, 12249; KEGG R03192; MetaNetX MNXR141027

Subsystem: Amino sugar and nucleotide sugar metabolism